A drug group

## Class
Neuropsychiatric agent
DG01567  GABA-A receptor agonist
DG01914  Anxiolytics, benzodiazepine derivatives

This drug group is Chlordiazepoxide.
KEGG drug group DG00908

## Members
D00267  Chlordiazepoxide (JP19/USP/INN)  <JP>
D00693  Chlordiazepoxide hydrochloride (JAN/USP)  <US>

## Comment
ATC code: N05BA02
